# gcvA regulon

Organism: Escherichia coli K-12 MG1655
Source: CoryneRegNet 7

Repressed targets (4):
Operon starting at b2905
  - gcvH (b2904), glycine cleavage system H protein: experimental (RegulonDB)
  - gcvP (b2903), glycine decarboxylase: experimental (RegulonDB)
  - gcvT (b2905), aminomethyltransferase: site ATTAGAAAATATAAT and ATTAGTTTATTTCAA, experimental (RegulonDB); site ATAAGGTAAAATTGA and ATTAGCTTATGGTTA, experimental (RegulonDB)
- gcvA (b2808), DNA-binding transcriptional dual regulator GcvA: site ATTAGTTTTTTTAAT and CGGACAATTTATAAT, experimental (RegulonDB)

Regulator gene: b2808, DNA-binding transcriptional dual regulator GcvA
